Relations of Homo sapiens SIAH1 in Comparative Toxicogenomics Database, through Pathway Commons
This database curates links between chemicals and genes. Its gene-to-gene pairs are inferred by rule, often only because both genes are linked to the same chemical, so the cited papers may not show a direct effect.

SIAH1 changes the state of CTNNB1 [PMID 16735606].
SIAH1 is affected by (S)-naringenin [PMID 36235125]; 2-methylcholine [PMID 21179406]; 4,4'-sulfonyldiphenol [PMID 31601247]; CGP 52608 [PMID 28238834]; Copper [PMID 30911355]; Glyphosate [PMID 31295307]; Lactic Acid [PMID 30851411]; N(alpha)-methyl-L-tryptophan [PMID 31054353]; N-methyl-4-phenylpyridinium [PMID 29217406]; Resveratrol [PMID 19371625]; Selenium [PMID 19244175]; Vincristine [PMID 23649840]; Vitamin E [PMID 19244175]; aristolochic acid A [PMID 33212167]; benzo[a]pyrene diol epoxide I [PMID 20382639]; bisphenol A [PMID 36235125]; cadmium atom [PMID 35301059]; chelator [PMID 30911355]; copper(II) sulfate [PMID 19549813]; cyclosporin A [PMID 20106945, 25562108]; formaldehyde [PMID 20655997]; hexachlorophene [PMID 16735606]; hydrogen peroxide [PMID 23410634]; hydroquinone [PMID 31256213]; leflunomide [PMID 28988120].
SIAH1 is affected by menadione [PMID 23410634]; methyl methanesulfonate [PMID 23649840]; methylisothiazolinone [PMID 31629900]; microcystin-LR [PMID 20421190]; ochratoxin A [PMID 26314263]; ozone [PMID 35430440]; potassium dichromate [PMID 11678601]; quercetin [PMID 15309432]; reserpine [PMID 19607803]; sodium arsenite [PMID 34032870]; tert-butyl hydroperoxide [PMID 23410634]; thimerosal [PMID 27188386]; urethane [PMID 28818685]; valproic acid [PMID 23179753, 23527032, 25979313]; zearalenone [PMID 19371625].
SIAH1 is in a complex with RORA.